MNXR129834: carboxylesterase

Reaction: propyl acetate + H2O = H(+) + acetate + 1-propanol
Mass and charge balanced.
EC numbers: 3.1.1.1 (carboxylesterase); 3.1.1.2 (arylesterase)

The same reaction in each source database:
- SABIO-RK 10564: H2O + Propyl acetate = Acetate + 1-Propanol
